Automatic matches of the figure's words to Homo sapiens gene names (unchecked): PRKAA1, PRKAA2, PRKAB1, PRKAB2, PRKAG1, PRKAG2, PRKAG3, PNPLA2, MAPK1, MAPK3, MAPK11, MAPK12, MAPK13, MAPK14, MAPK8, MAPK9, MAPK10, CRK, AIMP2, GRAP2, AHSA1, POLDIP2

Caption: Proposed model illustrating the cellular and molecular mechanisms of E-Cig-induced skeletal muscle damage. The skeletal myocytes of mice exposed to E-Cig 2.4% show dephosphorylation of AMPK and ATGL, with increases in micro-myosteatosis. E-Cig 2.4% increases oxidative stress with activation of p-p38 MAPK. These imbalances of metabolism (AMPK) and stress (p38 MAPK) pathways lead to autophagy deregulation, resulting in accumulation of damaged mitochondria
Paper: Electronic Cigarette Exposure Induces Adverse Cellular Alterations in Skeletal Muscle in Male Mice Subjected to a High-Fat Diet. Juan Carlos Rivera, et al. Int J Mol Sci. 2025 Dec;26(23). PMC12691771, F5
Pathway figure: Proposed model illustrating the cellular and molecular mechanisms of E-Cig-induced skeletal muscle damage
